Ligand: Fpr2
Organism: Mus musculus
Protein name: Formyl peptide receptor 2

Receptors in cell-cell communication lists:
Anxa1 (Annexin A1): listed by Baccin 2020, OmniPath ligrecextra; most lists have ligand and receptor the other way round; membrane ligand; curators' verdict: irrelevant